MIR320E (Homo sapiens): relations recorded in Comparative Toxicogenomics Database

MIR320E is affected by amphotericin B [PMID 28534445]; hydrogen peroxide [PMID 26339600]; paraquat [PMID 25314302]; progesterone [PMID 30328349]; sodium arsenite [PMID 28972549].